Glycogen degradation in Escherichia coli O9:H4 (strain HS)

Class: Glycan degradation

Member: Glycogen debranching enzyme, gene glgX (EcHS_A3631), UniProt A8A5P1, EC 3.2.1.196
  Hydrolysis of (1->6)-alpha-D-glucosidic linkages to branches with degrees of polymerization of three or four glucose residues in limit dextrin.
  Function: Removes maltotriose and maltotetraose chains that are attached by 1,6-alpha-linkage to the limit dextrin main chain, generating a debranched limit dextrin.
  Evidence for the pathway: by sequence model
